1,4-bis(2-(3,5-dichloropyridyloxy))benzene (part 3 of 4)
Mus musculus, Comparative Toxicogenomics Database, MeSH C028474

- 1,4-bis(2-(3,5-dichloropyridyloxy))benzene promotes the reaction [NR1I3 protein results in increased expression of CYP2B6 mRNA] (PMID 17483497)
- Anisomycin promotes the reaction [[1,4-bis(2-(3,5-dichloropyridyloxy))benzene co-treated with NR1I3 protein] results in increased expression of CYP2B6 mRNA] (PMID 23539296)
- Lipopolysaccharides inhibits the reaction [1,4-bis(2-(3,5-dichloropyridyloxy))benzene results in increased expression of CYP2C29 mRNA] (PMID 22466549)
- NR1I3 gene mutant form inhibits the reaction [1,4-bis(2-(3,5-dichloropyridyloxy))benzene results in increased expression of CYP2C29 mRNA] (PMID 19041682)
- NR1I3 protein affects the reaction [1,4-bis(2-(3,5-dichloropyridyloxy))benzene results in increased expression of CYP2C29 mRNA] (PMID 27180240)
- NR1I3 protein promotes the reaction [1,4-bis(2-(3,5-dichloropyridyloxy))benzene results in increased expression of CYP2C29 mRNA] (PMID 22698814)
- NR1I3 protein promotes the reaction [1,4-bis(2-(3,5-dichloropyridyloxy))benzene results in increased expression of CYP2C37 mRNA] (PMID 22698814)
- HNF4A gene mutant form inhibits the reaction [1,4-bis(2-(3,5-dichloropyridyloxy))benzene results in increased expression of CYP2C55 mRNA] (PMID 38810120)
- Lipopolysaccharides inhibits the reaction [1,4-bis(2-(3,5-dichloropyridyloxy))benzene results in increased expression of CYP2C55 mRNA] (PMID 22466549)
- NR1I3 protein promotes the reaction [1,4-bis(2-(3,5-dichloropyridyloxy))benzene results in increased expression of CYP2C55 mRNA] (PMID 22698814)
- Verteporfin inhibits the reaction [1,4-bis(2-(3,5-dichloropyridyloxy))benzene results in increased expression of CYP2C55 mRNA] (PMID 29893953)
- NR1I3 protein promotes the reaction [1,4-bis(2-(3,5-dichloropyridyloxy))benzene results in increased expression of CYP2C65 mRNA] (PMID 22698814)
- [Anisomycin co-treated with 1,4-bis(2-(3,5-dichloropyridyloxy))benzene co-treated with NR1I3 protein] results in increased expression of CYP2C9 mRNA (PMID 23539296)
- [1,4-bis(2-(3,5-dichloropyridyloxy))benzene co-treated with Lithocholic Acid] results in increased expression of CYP39A1 mRNA (PMID 19196849)
- NR1I3 protein promotes the reaction [[1,4-bis(2-(3,5-dichloropyridyloxy))benzene co-treated with Lithocholic Acid] results in increased expression of CYP39A1 mRNA] (PMID 19196849)
- [1,4-bis(2-(3,5-dichloropyridyloxy))benzene co-treated with Lithocholic Acid] results in increased expression of CYP3A11 mRNA (PMID 19196849)
- [1,4-bis(2-(3,5-dichloropyridyloxy))benzene co-treated with Pregnenolone Carbonitrile] results in increased expression of CYP3A11 mRNA (PMID 23626729)
- Androstenols inhibits the reaction [1,4-bis(2-(3,5-dichloropyridyloxy))benzene results in increased expression of CYP3A11 mRNA] (PMID 12049174)
- HNF4A gene mutant form inhibits the reaction [1,4-bis(2-(3,5-dichloropyridyloxy))benzene results in increased expression of CYP3A11 mRNA] (PMID 38810120)
- MED1 protein promotes the reaction [1,4-bis(2-(3,5-dichloropyridyloxy))benzene results in increased expression of CYP3A11 mRNA] (PMID 16109766)
- NR1I3 gene mutant form inhibits the reaction [1,4-bis(2-(3,5-dichloropyridyloxy))benzene results in increased expression of CYP3A11 mRNA] (PMID 19041682)
- NR1I3 protein affects the reaction [1,4-bis(2-(3,5-dichloropyridyloxy))benzene results in increased expression of CYP3A11 mRNA] (PMID 12049174, 18692084, 22496397)
- NR1I3 protein promotes the reaction [[1,4-bis(2-(3,5-dichloropyridyloxy))benzene co-treated with Lithocholic Acid] results in increased expression of CYP3A11 mRNA] (PMID 19196849)
- NR1I3 protein promotes the reaction [1,4-bis(2-(3,5-dichloropyridyloxy))benzene results in increased expression of CYP3A11 mRNA] (PMID 22698814)
- [1,4-bis(2-(3,5-dichloropyridyloxy))benzene results in increased activity of NR1I3 protein] which results in increased expression of CYP3A4 protein (PMID 33629115)
- NR1I3 protein promotes the reaction [1,4-bis(2-(3,5-dichloropyridyloxy))benzene results in increased expression of CYP3A44 mRNA] (PMID 22698814)
- NR1I3 protein promotes the reaction [1,4-bis(2-(3,5-dichloropyridyloxy))benzene results in decreased expression of CYP4A10 mRNA] (PMID 22698814)
- NR1I3 protein affects the reaction [1,4-bis(2-(3,5-dichloropyridyloxy))benzene results in decreased expression of CYP4A14 mRNA] (PMID 22496397)
- NR1I3 protein promotes the reaction [1,4-bis(2-(3,5-dichloropyridyloxy))benzene results in decreased expression of CYP4A31 mRNA] (PMID 22698814)
- NR1I3 protein promotes the reaction [1,4-bis(2-(3,5-dichloropyridyloxy))benzene results in increased expression of CYP51 mRNA] (PMID 22698814)
- [1,4-bis(2-(3,5-dichloropyridyloxy))benzene binds to and affects the activity of NR1I3 protein] which results in increased expression of CYP7A1 mRNA (PMID 26984780)
- 1,4-bis(2-(3,5-dichloropyridyloxy))benzene inhibits the reaction [Lithocholic Acid results in decreased expression of CYP7A1 mRNA] (PMID 19196849)
- NR1I3 protein promotes the reaction [1,4-bis(2-(3,5-dichloropyridyloxy))benzene inhibits the reaction [Lithocholic Acid results in decreased expression of CYP7A1 mRNA]] (PMID 19196849)
- 1,4-bis(2-(3,5-dichloropyridyloxy))benzene inhibits the reaction [Lithocholic Acid results in decreased expression of CYP7B1 mRNA] (PMID 19196849)
- NR1I3 protein promotes the reaction [1,4-bis(2-(3,5-dichloropyridyloxy))benzene inhibits the reaction [Lithocholic Acid results in decreased expression of CYP7B1 mRNA]] (PMID 19196849)
- [1,4-bis(2-(3,5-dichloropyridyloxy))benzene binds to and affects the activity of NR1I3 protein] which results in decreased expression of CYP8B1 mRNA (PMID 26984780)
- 1,4-bis(2-(3,5-dichloropyridyloxy))benzene inhibits the reaction [Lithocholic Acid results in decreased expression of CYP8B1 mRNA] (PMID 19196849)
- NR1I3 protein promotes the reaction [1,4-bis(2-(3,5-dichloropyridyloxy))benzene inhibits the reaction [Lithocholic Acid results in decreased expression of CYP8B1 mRNA]] (PMID 19196849)
- NR1I3 protein promotes the reaction [1,4-bis(2-(3,5-dichloropyridyloxy))benzene results in increased expression of CYTH2 mRNA] (PMID 22698814)
- [1,4-bis(2-(3,5-dichloropyridyloxy))benzene co-treated with Cobicistat] results in increased expression of DDIT3 mRNA (PMID 33629115)
- NR1I3 protein promotes the reaction [1,4-bis(2-(3,5-dichloropyridyloxy))benzene results in decreased expression of DECR1 mRNA] (PMID 18281256)
- [1,4-bis(2-(3,5-dichloropyridyloxy))benzene results in increased activity of NR1I3 protein] which results in increased expression of DHCR24 mRNA (PMID 22101211)
- JUN mutant form inhibits the reaction [1,4-bis(2-(3,5-dichloropyridyloxy))benzene results in increased expression of DMBT1 mRNA] (PMID 21354444)
- 1,4-bis(2-(3,5-dichloropyridyloxy))benzene affects the stability of and affects the expression of DNAJC7 protein (PMID 24789201)
- 1,4-bis(2-(3,5-dichloropyridyloxy))benzene inhibits the reaction [DNAJC7 protein results in increased expression of NR1I3 protein] (PMID 24789201)
- 1,4-bis(2-(3,5-dichloropyridyloxy))benzene promotes the reaction [benzyloxycarbonylleucyl-leucyl-leucine aldehyde results in increased ubiquitination of DNAJC7 protein] (PMID 24789201)
- NR1I3 protein affects the reaction [1,4-bis(2-(3,5-dichloropyridyloxy))benzene promotes the reaction [benzyloxycarbonylleucyl-leucyl-leucine aldehyde results in increased ubiquitination of DNAJC7 protein]] (PMID 24789201)
- NR1I3 protein promotes the reaction [1,4-bis(2-(3,5-dichloropyridyloxy))benzene results in increased expression of DUSP6 mRNA] (PMID 19850644)
- [1,4-bis(2-(3,5-dichloropyridyloxy))benzene co-treated with Pregnenolone Carbonitrile] results in increased expression of E2F1 mRNA (PMID 23626729)
- 1,4-bis(2-(3,5-dichloropyridyloxy))benzene promotes the reaction [E2F1 protein binds to FOXM1 promoter] (PMID 26171734)
- 1,4-bis(2-(3,5-dichloropyridyloxy))benzene promotes the reaction [E2F1 protein binds to MYC promoter] (PMID 26171734)
- Androstanols inhibits the reaction [1,4-bis(2-(3,5-dichloropyridyloxy))benzene promotes the reaction [E2F1 protein binds to FOXM1 promoter]] (PMID 26171734)
- Androstanols inhibits the reaction [1,4-bis(2-(3,5-dichloropyridyloxy))benzene promotes the reaction [E2F1 protein binds to MYC promoter]] (PMID 26171734)
- NR1I3 protein promotes the reaction [1,4-bis(2-(3,5-dichloropyridyloxy))benzene results in increased expression of E2F1 mRNA] (PMID 22698814)
- NR1I3 protein promotes the reaction [1,4-bis(2-(3,5-dichloropyridyloxy))benzene results in decreased expression of ECH1 mRNA] (PMID 18281256)
- NR1I3 protein promotes the reaction [1,4-bis(2-(3,5-dichloropyridyloxy))benzene results in decreased expression of ECI2 mRNA] (PMID 18281256)
- 1,4-bis(2-(3,5-dichloropyridyloxy))benzene results in decreased expression of and affects the phosphorylation of EEF2 protein (PMID 32123963)
- NR1I3 protein affects the reaction [1,4-bis(2-(3,5-dichloropyridyloxy))benzene results in increased expression of ELOVL6 mRNA] (PMID 27180240)
- NR1I3 protein promotes the reaction [1,4-bis(2-(3,5-dichloropyridyloxy))benzene results in increased expression of ENTPD5 mRNA] (PMID 19850644)
- NR1I3 protein promotes the reaction [1,4-bis(2-(3,5-dichloropyridyloxy))benzene results in increased expression of EPHX1 mRNA] (PMID 19850644)
- NR1I3 protein promotes the reaction [1,4-bis(2-(3,5-dichloropyridyloxy))benzene results in decreased expression of F11 mRNA] (PMID 22698814)
- NR1I3 protein promotes the reaction [1,4-bis(2-(3,5-dichloropyridyloxy))benzene results in decreased expression of FABP1 mRNA] (PMID 18281256)
- NR1I3 protein affects the reaction [1,4-bis(2-(3,5-dichloropyridyloxy))benzene results in increased expression of FASN mRNA] (PMID 27180240)
- NR1I3 protein promotes the reaction [1,4-bis(2-(3,5-dichloropyridyloxy))benzene results in increased expression of FDFT1 mRNA] (PMID 22698814)
- NR1I3 protein promotes the reaction [1,4-bis(2-(3,5-dichloropyridyloxy))benzene results in decreased expression of FOS mRNA] (PMID 22698814)
- NR1I3 protein promotes the reaction [1,4-bis(2-(3,5-dichloropyridyloxy))benzene results in decreased expression of FOXA3 mRNA] (PMID 19850644)
- NR1I3 protein promotes the reaction [1,4-bis(2-(3,5-dichloropyridyloxy))benzene results in increased expression of FOXM1 mRNA] (PMID 22698814)
- 1,4-bis(2-(3,5-dichloropyridyloxy))benzene inhibits the reaction [FOXO1 protein binds to FOXO1 promoter] (PMID 24769335, 24769335)
- 1,4-bis(2-(3,5-dichloropyridyloxy))benzene inhibits the reaction [FOXO1 protein binds to G6PC1 promoter] (PMID 24769335)
- 1,4-bis(2-(3,5-dichloropyridyloxy))benzene promotes the reaction [NR1I3 protein binds to FOXO1 protein] (PMID 24769335)
- Testosterone metabolite inhibits the reaction [1,4-bis(2-(3,5-dichloropyridyloxy))benzene inhibits the reaction [FOXO1 protein binds to FOXO1 promoter]] (PMID 24769335, 24769335)
- Testosterone metabolite inhibits the reaction [1,4-bis(2-(3,5-dichloropyridyloxy))benzene inhibits the reaction [FOXO1 protein binds to G6PC1 promoter]] (PMID 24769335)
- 1,4-bis(2-(3,5-dichloropyridyloxy))benzene inhibits the reaction [[Progesterone co-treated with Estradiol] results in increased expression of G6PC1 mRNA] (PMID 21768169)
- [1,4-bis(2-(3,5-dichloropyridyloxy))benzene co-treated with Pregnenolone Carbonitrile] results in increased expression of GADD45A mRNA (PMID 23626729)
- NR1I3 protein promotes the reaction [1,4-bis(2-(3,5-dichloropyridyloxy))benzene results in increased expression of GADD45B mRNA] (PMID 19850644, 22698814)
- NR1I3 protein affects the reaction [1,4-bis(2-(3,5-dichloropyridyloxy))benzene results in increased expression of GDF15 mRNA] (PMID 30102401)
- NR1I3 protein promotes the reaction [1,4-bis(2-(3,5-dichloropyridyloxy))benzene results in increased expression of GDF15 mRNA] (PMID 19850644)
- NR1I3 protein promotes the reaction [1,4-bis(2-(3,5-dichloropyridyloxy))benzene results in increased expression of GNA14 mRNA] (PMID 22698814)
- NR1I3 protein promotes the reaction [1,4-bis(2-(3,5-dichloropyridyloxy))benzene results in increased expression of GNAT2 mRNA] (PMID 22698814)
- NR1I3 protein promotes the reaction [1,4-bis(2-(3,5-dichloropyridyloxy))benzene results in increased expression of GNB5 mRNA] (PMID 22698814)
- NR1I3 protein affects the reaction [1,4-bis(2-(3,5-dichloropyridyloxy))benzene results in increased expression of GPAM mRNA] (PMID 27180240)
- 1,4-bis(2-(3,5-dichloropyridyloxy))benzene results in decreased expression of and affects the phosphorylation of GSK3B protein (PMID 32123963)
- [1,4-bis(2-(3,5-dichloropyridyloxy))benzene results in increased activity of NR1I3 protein] which results in increased expression of GSTA1 mRNA (PMID 22496397)
- NR1I3 protein affects the reaction [1,4-bis(2-(3,5-dichloropyridyloxy))benzene results in increased expression of GSTA1 mRNA] (PMID 18692084, 22496397)
- NR1I3 protein promotes the reaction [1,4-bis(2-(3,5-dichloropyridyloxy))benzene results in increased expression of GSTA2 mRNA] (PMID 22698814)
- [1,4-bis(2-(3,5-dichloropyridyloxy))benzene results in increased activity of NR1I3 protein] which results in increased expression of GSTA4 mRNA (PMID 22496397)
- NR1I3 protein affects the reaction [1,4-bis(2-(3,5-dichloropyridyloxy))benzene results in increased expression of GSTA4 mRNA] (PMID 22496397)
- NR1I3 protein promotes the reaction [1,4-bis(2-(3,5-dichloropyridyloxy))benzene results in increased expression of GSTA4 mRNA] (PMID 22698814)
- [1,4-bis(2-(3,5-dichloropyridyloxy))benzene results in increased activity of NR1I3 protein] which results in increased expression of GSTM1 mRNA (PMID 22496397)
- NR1I3 protein affects the reaction [1,4-bis(2-(3,5-dichloropyridyloxy))benzene results in increased expression of GSTM1 mRNA] (PMID 22496397)
- [1,4-bis(2-(3,5-dichloropyridyloxy))benzene results in increased activity of NR1I3 protein] which results in increased expression of GSTM2 mRNA (PMID 22496397)
- NR1I3 protein affects the reaction [1,4-bis(2-(3,5-dichloropyridyloxy))benzene results in increased expression of GSTM2 mRNA] (PMID 22496397)
- [1,4-bis(2-(3,5-dichloropyridyloxy))benzene results in increased activity of NR1I3 protein] which results in increased expression of GSTM3 mRNA (PMID 22496397)
- NR1I3 protein affects the reaction [1,4-bis(2-(3,5-dichloropyridyloxy))benzene results in increased expression of GSTM3 mRNA] (PMID 22496397)
- [1,4-bis(2-(3,5-dichloropyridyloxy))benzene results in increased activity of NR1I3 protein] which results in increased expression of GSTM4 mRNA (PMID 22496397)
- NR1I3 protein affects the reaction [1,4-bis(2-(3,5-dichloropyridyloxy))benzene results in increased expression of GSTM4 mRNA] (PMID 22496397)
- [1,4-bis(2-(3,5-dichloropyridyloxy))benzene results in increased activity of NR1I3 protein] which results in increased expression of GSTT1 mRNA (PMID 22496397)
- NR1I3 protein affects the reaction [1,4-bis(2-(3,5-dichloropyridyloxy))benzene results in increased expression of GSTT1 mRNA] (PMID 22496397)
- NR1I3 protein promotes the reaction [1,4-bis(2-(3,5-dichloropyridyloxy))benzene results in increased expression of GSTT3 mRNA] (PMID 19850644)
- NR1I3 protein promotes the reaction [1,4-bis(2-(3,5-dichloropyridyloxy))benzene results in increased expression of HMGCR mRNA] (PMID 22698814)
- NR1I3 protein promotes the reaction [1,4-bis(2-(3,5-dichloropyridyloxy))benzene results in increased expression of HMGCS1 mRNA] (PMID 22698814)
- NR1I3 protein promotes the reaction [1,4-bis(2-(3,5-dichloropyridyloxy))benzene results in decreased expression of HMGCS2 mRNA] (PMID 22698814)
- 1,4-bis(2-(3,5-dichloropyridyloxy))benzene affects the expression of and affects the phosphorylation of HNF4A protein (PMID 32123963)
- 1,4-bis(2-(3,5-dichloropyridyloxy))benzene inhibits the reaction [HNF4A protein binds to MIR122 promoter] (PMID 26171734)
- Androstanols inhibits the reaction [1,4-bis(2-(3,5-dichloropyridyloxy))benzene inhibits the reaction [HNF4A protein binds to MIR122 promoter]] (PMID 26171734)
- HNF4A gene mutant form results in decreased susceptibility to 1,4-bis(2-(3,5-dichloropyridyloxy))benzene (PMID 38810120)
- NR1I3 protein promotes the reaction [1,4-bis(2-(3,5-dichloropyridyloxy))benzene results in decreased expression of HSD17B4 mRNA] (PMID 19850644)
- NR1I3 protein promotes the reaction [1,4-bis(2-(3,5-dichloropyridyloxy))benzene results in decreased expression of HSD3B1 mRNA] (PMID 22698814)
- NR1I3 protein promotes the reaction [1,4-bis(2-(3,5-dichloropyridyloxy))benzene results in decreased expression of HSD3B3 mRNA] (PMID 22698814)
- NR1I3 protein promotes the reaction [1,4-bis(2-(3,5-dichloropyridyloxy))benzene results in decreased expression of HSD3B6 mRNA] (PMID 22698814)
- NR1I3 protein promotes the reaction [1,4-bis(2-(3,5-dichloropyridyloxy))benzene results in increased expression of HSPA1A mRNA] (PMID 22698814)
- NR1I3 protein promotes the reaction [1,4-bis(2-(3,5-dichloropyridyloxy))benzene results in increased expression of HSPA1B mRNA] (PMID 19850644)
- [1,4-bis(2-(3,5-dichloropyridyloxy))benzene co-treated with Cobicistat] results in increased expression of HSPA5 mRNA (PMID 33629115)
- NR1I3 protein promotes the reaction [1,4-bis(2-(3,5-dichloropyridyloxy))benzene results in increased expression of IDI1 mRNA] (PMID 22698814)
- NR1I3 protein affects the reaction [1,4-bis(2-(3,5-dichloropyridyloxy))benzene results in decreased expression of IGF1 mRNA] (PMID 30102401)
- NR1I3 protein affects the reaction [1,4-bis(2-(3,5-dichloropyridyloxy))benzene results in increased expression of IKBKE mRNA] (PMID 30102401)
- NR1I3 protein promotes the reaction [1,4-bis(2-(3,5-dichloropyridyloxy))benzene results in increased expression of IKBKE mRNA] (PMID 22698814)
- [Lipopolysaccharides co-treated with 1,4-bis(2-(3,5-dichloropyridyloxy))benzene] results in increased expression of IL1B mRNA (PMID 22466549)
- 1,4-bis(2-(3,5-dichloropyridyloxy))benzene affects the expression of and results in decreased phosphorylation of ILK protein (PMID 32123963)
- 1,4-bis(2-(3,5-dichloropyridyloxy))benzene inhibits the reaction [[Progesterone co-treated with Estradiol] results in increased expression of INS1 protein] (PMID 21768169)
- JUN mutant form promotes the reaction [1,4-bis(2-(3,5-dichloropyridyloxy))benzene results in increased expression of INSC mRNA] (PMID 21354444)
- NR1I3 protein promotes the reaction [1,4-bis(2-(3,5-dichloropyridyloxy))benzene results in increased expression of INSIG2 mRNA] (PMID 19850644)
- 1,4-bis(2-(3,5-dichloropyridyloxy))benzene results in decreased expression of and results in increased phosphorylation of IRAK4 protein (PMID 32123963)
- JUN mutant form inhibits the reaction [1,4-bis(2-(3,5-dichloropyridyloxy))benzene results in increased expression of SPATA2L mRNA] (PMID 21354444)
- JUN mutant form promotes the reaction [1,4-bis(2-(3,5-dichloropyridyloxy))benzene results in decreased expression of PPP1R3C mRNA] (PMID 21354444)
- JUN mutant form promotes the reaction [1,4-bis(2-(3,5-dichloropyridyloxy))benzene results in increased expression of S100A8 mRNA] (PMID 21354444)
- NR1I3 protein promotes the reaction [1,4-bis(2-(3,5-dichloropyridyloxy))benzene results in increased expression of JUN mRNA] (PMID 22698814)
- NR1I3 protein promotes the reaction [1,4-bis(2-(3,5-dichloropyridyloxy))benzene results in decreased expression of JUNB mRNA] (PMID 19850644)
- NR1I3 protein promotes the reaction [1,4-bis(2-(3,5-dichloropyridyloxy))benzene results in increased expression of KIF20A mRNA] (PMID 22698814)
- NR1I3 protein promotes the reaction [1,4-bis(2-(3,5-dichloropyridyloxy))benzene results in decreased expression of KLKB1 mRNA] (PMID 22698814)
- NR1I3 protein promotes the reaction [1,4-bis(2-(3,5-dichloropyridyloxy))benzene results in decreased expression of LPIN1 mRNA] (PMID 19850644, 22698814)
- NR1I3 protein promotes the reaction [1,4-bis(2-(3,5-dichloropyridyloxy))benzene results in decreased expression of LPIN2 mRNA] (PMID 19850644)
- 1,4-bis(2-(3,5-dichloropyridyloxy))benzene promotes the reaction [NR1I3 protein results in increased expression of LRATD1 mRNA] (PMID 21424122)
- [1,4-bis(2-(3,5-dichloropyridyloxy))benzene co-treated with Pregnenolone Carbonitrile] results in increased expression of MAD2L1 mRNA (PMID 23626729)
- 1,4-bis(2-(3,5-dichloropyridyloxy))benzene results in increased expression of and affects the phosphorylation of MAPK1 protein (PMID 32123963)
- 1,4-bis(2-(3,5-dichloropyridyloxy))benzene results in increased expression of and affects the phosphorylation of MAPK3 protein (PMID 32123963)
- 1,4-bis(2-(3,5-dichloropyridyloxy))benzene inhibits the reaction [Lithocholic Acid affects the localization of MCL1 protein] (PMID 19433268)
- [1,4-bis(2-(3,5-dichloropyridyloxy))benzene co-treated with Pregnenolone Carbonitrile] results in increased expression of MCM2 mRNA (PMID 23626729)
- Verteporfin inhibits the reaction [1,4-bis(2-(3,5-dichloropyridyloxy))benzene results in increased expression of MCM2 mRNA] (PMID 29893953)
- [1,4-bis(2-(3,5-dichloropyridyloxy))benzene co-treated with Pregnenolone Carbonitrile] results in increased expression of MCM3 mRNA (PMID 23626729)
- [1,4-bis(2-(3,5-dichloropyridyloxy))benzene co-treated with Pregnenolone Carbonitrile] results in increased expression of MCM4 mRNA (PMID 23626729)
- 1,4-bis(2-(3,5-dichloropyridyloxy))benzene promotes the reaction [MED1 protein binds to and results in increased activity of NR1I3 protein] (PMID 16109766)
- MED1 gene mutant form results in increased susceptibility to 1,4-bis(2-(3,5-dichloropyridyloxy))benzene (PMID 16109766)
- 1,4-bis(2-(3,5-dichloropyridyloxy))benzene promotes the reaction [NR1I3 protein binds to MIR122 promoter] (PMID 26171734)
- Androstanols inhibits the reaction [1,4-bis(2-(3,5-dichloropyridyloxy))benzene promotes the reaction [NR1H3 protein binds to MIR122 promoter]] (PMID 26171734)
- Androstanols inhibits the reaction [1,4-bis(2-(3,5-dichloropyridyloxy))benzene results in decreased expression of MIR122 mRNA] (PMID 26171734)
- [1,4-bis(2-(3,5-dichloropyridyloxy))benzene co-treated with Diethylnitrosamine] results in decreased expression of MIR-375 mRNA (PMID 21391223)
- [1,4-bis(2-(3,5-dichloropyridyloxy))benzene co-treated with Pregnenolone Carbonitrile] results in increased expression of MKI67 mRNA (PMID 23626729)
- NR1I3 protein affects the reaction [1,4-bis(2-(3,5-dichloropyridyloxy))benzene affects the localization of MLXIPL protein] (PMID 27180240)
- NR1I3 protein affects the reaction [1,4-bis(2-(3,5-dichloropyridyloxy))benzene results in increased expression of MLXIPL mRNA] (PMID 27180240)
- NR1I3 protein promotes the reaction [1,4-bis(2-(3,5-dichloropyridyloxy))benzene results in decreased expression of MME mRNA] (PMID 22698814)
- NR1I3 protein promotes the reaction [1,4-bis(2-(3,5-dichloropyridyloxy))benzene results in decreased expression of MMP15 mRNA] (PMID 22698814)
